Pathway figure: The diphthamide modification on elongation factor-2 renders mammalian cells resistant to ricin
Paper: The diphthamide modification on elongation factor-2 renders mammalian cells resistant to ricin. Pradeep K. Gupta, et al. Cell Microbiol. ;10(8):1687-1694. PMC2562939, F1
Automatic matches of the figure's words to Homo sapiens gene names (unchecked): DPH1, DPH5, DPH2, DPH3

Caption: Dph1 to Dph5 are required for the biosynthesis of diphthamide. Dph1 to Dph4 are involved in the first step, the transfer of 3-amino-3-carboxypropyl to the His715 (His699 in yeast) of eEF-2. Dph5 acts as methyl transferase in the next step, yielding diphthine. Amidation of diphthine is the last step of diphthamide biosynthesis. Arrowhead (N-1 of the histidine imidazole ring of diphthamide) indicates the site of ADP-ribosylation by ADP-ribosylating toxins. AdoMet, S-adenosyl methionine; Ado-S-Me, methylthioadenosine; Ado-Hcy, S-adenosylhomocysteine. In ADP-ribosyl diphthamide, A, adenine moiety; R, ribosyl moiety. The CHO cell mutants lacking corresponding functional Dph proteins used in this study are shown in parentheses.
